Melatonin and Pathological Cell Interactions: Mitochondrial Glucose Processing in Cancer Cells
Melatonin and Pathological Cell Interactions: Mitochondrial Glucose Processing in Cancer Cells. Russel J. Reiter, et al. Int J Mol Sci. 2021 Nov;22(22):12494. PMC8621753, F3

Representative actions of melatonin that involve the mitochondria. Melatonin, derived from the pineal gland, after supplemental ingestion or consumed in the diet is taken up by cells and transported into the mitochondria via the oligopeptide transporters, PEPT1/2. All cells are believed to synthesize melatonin in their mitochondria via the conventional pathway as described in the pineal gland. In mitochondria, melatonin can be reverse-metabolized to its precursor, N-acetylserotonin (NAS); this involves the extrahepatic monooxygenase enzyme, P450 1B1. Thus, the changes induced by melatonin may also involve NAS production. The most recently discovered actions of melatonin that involve the mitochondria are its effects on tunneling nanotubes (TNT) which allow for the transfer of mitochondria between cells. 5-HT = serotonin; AANAT = arylalkyl-N-acetyltransferase; ASMT = acetyl serotonin methyltransferase; Cyt c = cytochrome c; IMM = inner mitochondrial membrane; IMS = Intermembrane space; miDynamics = mitochondrial dynamics; MTP = Mitochondrial permeability transition pore; OMM = outer mitochondrial membrane; UCP = uncoupling protein; SOD = superoxide dismutase.

Possible Homo sapiens genes, matched automatically to the figure's text: SIRT3, AANAT, ASMT, SIRT1
